Pathway figure: New Strategies in Renal Cell Carcinoma: Targeting the Genetic and Metabolic Basis of Disease
Paper: New Strategies in Renal Cell Carcinoma: Targeting the Genetic and Metabolic Basis of Disease. Ramaprasad Srinivasan, et al. Clin Cancer Res. ;21(1):10-17. PMC4795462, Figure 2
Text mining of the figure suggests these Homo sapiens genes: FAS, ACLY, GLS

Caption: Loss of fumarate hydratase (FH) is associated with the familial form of type 2 papillary RCC and results in the activation of several pathways. The loss of FH activity suppresses flow through the citric acid cycle in the normal direction and impairs the cell’s ability to use oxidative phosphorylation, forcing the cells to be dependent upon glucose and glycolysis for energy production. The loss of canonical tricarboxylic acid cycle function results in usage of the reductive carboxylation pathway and increased glutamine uptake for fatty acid synthesis and, in a similar manner to clear cell RCC, provides a series of potential targets for therapy (highlighted in red) involved in the conversion of glutamine to fatty acids.The highly increased levels of fumarate (Fum) result in inhibition of α-ketoglutarate depenedent enzymes such as the prolyl hydroxylases (PHDs). In normoxia, the PHDs hydroxylate the HIF-α transcription factors to allow for VHL-dependent degradation. In fumarate hydratase deficient RCC the HIF1α accumulates and activates downstream targets. This results in increased levels of vascular epithelial growth factor (VEGF), lactate dehydrogenase A (LDHA) and the glucose transporter, GLUT1, that support the high levels glycolysis required by this aggressive form of renal cell carcinoma. A therapeutic approach utilizing the combination of bevacizumab and erlotinib is currently being evaluated. In addition, the elevated levels of fumarate result in succination of multiple proteins including the KEAP1 protein, which, as part of an E3 ubiquitin ligase complex with CUL3, targets the NRF2 transcription factor for degradation. Succination of KEAP1 inactivates KEAP1 and inhibits NRF2 degradation, resulting in activation of the NRF2 antioxidant response element (ARE) transcription pathway. While mutation of fumarate hydratase is rarely seen in sporadic type 2 papillary RCC, recent studies have reported activation of the NRF2 pathway in sporadic type 2 PRCC due to inactivating mutations of CUL3 or activating mutations of NRF2. An intense effort is underway to develop therapeutic agents that target the NRF2 ARE pathway.
